Reaction: NADP+ + R-CHOH-R' <-> H+ + NADPH + R-CO-R' (SABIO-RK)
KEGG Reaction: R03557